# References for The Filamentous Phage Exporter (FPhE) Family (TC 3.A.13)

Feng, J.-N., P. Model, and M. Russel, (1999). A trans-envelope protein complex needed for filamentous phage assembly and export. Mol. Microbiol. 34: 745-755.
Marciano, D.K., M. Russel, and S.M. Simon. (1999). An aqueous channel for filamentous phage export. Science 284: 1516-1519.